Glycan: (Gal)1 (GlcNAc)5 (Man)3
KEGG glycan G05026

Properties:
Mass: 1682.6
Composition: (Gal)1 (GlcNAc)5 (Man)3

Cross-references:
CCSD
GlyTouCan: G98292JT
JCGGDB: JCGG-STR011366
